Relations of Homo sapiens ST6GALNAC3 in HumanCyc, through Pathway Commons
These relations were computed from reaction records, so a cited paper may support only one of the underlying steps.

ST6GALNAC3 catalyses a step that follows the step catalysed by CMAS.
ST6GALNAC3 catalyses a step that precedes the step catalysed by CMPK1 [PMID 11912132]; CMPK2; ST6GALNAC4 [PMID 11062056]; ST8SIA2.
ST6GALNAC3 controls consumption of CMP-N-acetyl-beta-neuraminate(2-) [PMID 10536037, 10742600, 11062056, 12668675, 16474139, 17123352].
ST6GALNAC3 controls production of alpha-N-acetylneuraminyl-2,3-beta-D-galactosyl-1,3-N-acetyl-D-galactosaminyl group; cytidine 5'-monophosphate(2-) [PMID 10536037, 10742600, 11062056, 12668675, 17123352].